esophageal cancer
Homo sapiens, PhosphoSitePlus disease-associated sites

Proteins with other changes (1):
- EGFR (epidermal growth factor receptor): S768-p mutation of site; PMID 16357520
